7,8-dihydroneopterin triphosphate biosynthesis in Aquifex aeolicus (strain VF5)

Class: Cofactor biosynthesis

Sub-pathway: 7,8-dihydroneopterin triphosphate from GTP
Step 1 of 1: GTP cyclohydrolase 1, gene folE (aq_239), UniProt O66603, EC 3.5.4.16
  GTP + H2O = 7,8-dihydroneopterin 3'-triphosphate + formate + H(+) [RHEA:17473]
